IFT20: pathway-derived functional interactions
Reactome functional interaction network. Organism: Homo sapiens.

IFT20 is acted on by [expression control] FOXA1, GABPA, STAT3, TFAP2A.
IFT20 is functionally linked, without direction, to [same complex, shared input] CLUAP1, DYNC2H1, DYNC2I1, DYNC2I2, DYNC2LI1, DYNLL1, DYNLL2, DYNLRB1, DYNLRB2, IFT122, IFT140, IFT172, IFT22, IFT25, IFT27, IFT43, IFT46, IFT52, IFT56, IFT57, IFT70B, IFT74, IFT80, IFT81, IFT88, KIF3A, KIF3B, KIF3C, KIFAP3, TRAF3IP1, TTC21B, WDR19, WDR35.
IFT20 is functionally linked, without direction, to [same complex] TRIP11.